Pathway figure: Mechanisms of Astragalus membranaceus in combating neuroinflammation and oxidative stress
Paper: Exploring the Neuroprotective Potential of Astragalus membranaceus in Central Nervous System Diseases. Jiajia Sang, et al. Biomolecules. 2025 Dec;15(12). PMC12730807, F3
Text mining of the figure suggests these Homo sapiens genes: NLRP3, KEAP1, CAT

Caption: Mechanisms of A. membranaceus in Combating Neuroinflammation and Oxidative Stress. (A) Anti-neuroinflammation pathway. A. membranaceus components, notably Astragaloside IV (AS-IV) and A. membranaceus polysaccharides (APS), exert potent anti-inflammatory effects primarily by inhibiting the NF-κB signaling pathway. This inhibition results in a decrease in the production of key pro-inflammatory cytokines, including TNF-α, IL-1β, and IL-6. Furthermore, these bioactive compounds suppress the activation of the NLRP3 inflammasome, a critical complex that drives the maturation and secretion of IL-1β, thereby mitigating a central inflammatory cascade in CNS disorders. Concurrently, A. membranaceus promotes the polarization of microglia/macrophages from a pro-inflammatory M1 phenotype towards an anti-inflammatory and reparative M2 phenotype, contributing to the resolution of neuroinflammation. (B) Antioxidant stress pathway. A. membranaceus and its flavonoid constituents, such as Calycosin and Formononetin, activate the central antioxidant regulator Nrf2. Upon activation, Nrf2 translocates to the nucleus and binds to the Antioxidant Response Element (ARE), initiating the transcription of a battery of cytoprotective and antioxidant enzymes. This includes the upregulation of Superoxide Dismutase (SOD), Catalase (CAT), and Glutathione Peroxidase (GSH-Px). These enzymes work in concert to neutralize reactive oxygen species (ROS): SOD catalyzes the conversion of superoxide anions into hydrogen peroxide, which is then subsequently degraded to water (H2O) by CAT and GSH-Px. This enhanced antioxidant capacity effectively reduces oxidative damage to cellular components, a common feature in various CNS diseases. This figure is original and was created by the authors for this publication
